EC 2.4.1.38: beta-N-acetylglucosaminylglycopeptide beta-1,4-galactosyltransferase (BRENDA) (part 2 of 5)

Tengowski, M.W.; Wassler, M.J.; Shur, B.D.; Schatten, G. Subcellular localization of beta1,4-galactosyltransferase on bull sperm and its function during sperm-egg interactions (2001), Mol. Reprod. Dev., 58, 236-244.
Organisms: Bos taurus
Natural substrates and products: UDPgalactose + N-acetylglucosaminyl at the non-reducing ends of protein-bound oligosaccharides -> ? (the enzyme facilitates sperm binding to the oocyte zona pellucida)
Source tissue: sperm (anterior head of sperm head)

Bella, A.; Whitehead, J.S.; Kim, Y.S. Human plasma uridine diphosphate galactose-glycoprotein galactosyltransfertase. Purification, properties and kinetics of the enzyme-catalysed reaction (1977), Biochem. J., 167, 621-628.
Organisms: Homo sapiens
Substrates and products: UDPgalactose + alpha1-acid glycoprotein -> (not stated); UDPgalactose + degalactosylated fetuin -> UDP + fetuin containing beta-1,4-galactose linkages; UDPgalactose + glucose in presence of alpha-lactalbumin; products: lactose + UDP
Metals and ions: Mn2+ required; Mn2+ Km: 0.4 mM
Activators (+): alpha-lactalbumin stimulates transfer of galactose from UDPgalactose to N-acetylgalactosamine
Inhibitors (-): alpha1-Acid glycoprotein above 1.4 mM with respect to acceptor sites; N-acetylglucosamine above 10 mM
Localisation: soluble
Source tissue: plasma
Subunits: x * 70000-80000, SDS-PAGE
Molecular weight: 85000 90000 gel filtration
Temperature optimum: 30 reaction with N-acetylglucosamine and UDPgalactose, reaction with alpha1-acid glycoprotein and UDPgalactose
KM (mM): 0.0039 N-acetylglucosamine; 0.024 UDPgalactose; 0.2 alpha1-Acid glycoprotein
Specific activity (µmol/min/mg): 0.535
pH Optimum: 7.5 reaction with N-acetylglucosamine and UDPgalactose, reaction with alpha1-acid glycoprotein and UDPgalactose

Fraser, I.H.; Mookerjea, S. Purification of membrane-bound galactosyltransferase from rat liver microsomal fractions (1977), Biochem. J., 164, 541-547.
Organisms: Rattus norvegicus
Substrates and products: UDPgalactose + glucose in presence of alpha-lactalbumin; products: lactose + UDP
Metals and ions: Mn2+ required
Activators (+): alpha-lactalbumin stimulates transfer of galactose from UDPgalactose to N-acetylgalactosamine
Inhibitors (-): EDTA
Localisation: membrane; microsome
Source tissue: liver
Subunits: x * 65000-70000, SDS-PAGE
KM (mM): 0.0108 UDPgalactose
pH Optimum: 6.5
pH Range: 5.5 8 less than 50% of maximal activity above and below

Rao, A.K.; Garver, F.; Mendicino, J. Biosynthesis of the carbohydrate units of immunoglobulins. 1. Purification and properties of galactosyltransferases from swine mesentary lymph nodes (1976), Biochemistry, 15, 5001-5009.
Organisms: Sus scrofa
Substrates and products: UDP-alpha-D-galactose + glycopeptide from porcine immunoglobulin G -> ?; UDP-alpha-D-galactose + immunoglobulin G heavy chain -> ?; UDPgalactose + fetuin -> ?; UDPgalactose + immunoglobulin heavy chain -> ?; UDPgalactose + N-acetyl-beta-D-glucosaminyl-glycopeptide -> UDP + beta-D-galactosyl-1,4-N-acetyl-beta-D-glucosaminylglycopeptide (glycopeptide prepared from porcine IgG immunoglobulin); UDPgalactose + N-acetylglucosamine -> UDP + N-acetyllactosamine; UDPgalactose + ovalbumin -> ?; UDPgalactose + p-nitrophenyl 2-acetamido-2-deoxy-beta-glucoside -> ?
Inhibitors (-): N-acetylglucosamine (competitively inhibits the transfer of galactose to glycoprotein substrates); p-nitrophenyl 2-acetamido-2-deoxy-beta-glucoside (competitively inhibits the transfer of galactose to glycoprotein substrates); UDP (competitively inhibits the transfer of galactose to glycoprotein substrates); UMP (competitively inhibits the transfer of galactose to glycoprotein substrates)
KM: 0.02 mM for immunoglobulin G heavy chain; 0.022 mM for UDPgalactose; 0.029 mM for fetuin; 0.054 mM for ovalbumin; 0.25 mM for glycopeptide from porcine immunoglobulin G; 0.66 mM for p-nitrophenyl 2-acetamido-2-deoxy-beta-glucoside; 5.8 mM for N-acetylglucosamine
Specific activity: 0.035 µmol/min/mg
Localisation: membrane; soluble
Source tissue: mesenteric lymph node
Subunits: monomer (1 * 57000, SDS-PAGE)
Molecular weight: 57000 Da (sucrose density gradient centrifugation)
pH optimum: 6.8
Storage: -20°C, 0.02 M Tris/HCl buffer, pH 7.5, stable for several months

Chandler, D.K.; Silvia, J.C.; Ebner, K.E. Inactivation of galactosyltransferase by lactoperoxidase and N-acetylimidazole (1980), Biochim. Biophys. Acta, 616, 179-187.
Organisms: Bos taurus
Substrates and products: UDPgalactose + N-acetylglucosamine -> UDP + N-acetyllactosamine
Inhibitors (-): the enzyme is totally inactivated by iodination with lactoperoxidase, EC 1.11.1.7. Substrates protect against inactivation; N-Acetylimidazole (activity is partially restored by treatment with hydroxylamine)
Localisation: soluble
Source tissue: milk

Nelson, J.D.; Jato-Rodriguez, J.J.; Mookerjea, S. The occurrence and properties of soluble UDP-galactose:glycoprotein galactosyltransferase in human amniotic fluid (1974), Can. J. Biochem., 52, 42-50.
Organisms: Homo sapiens, Rattus norvegicus
Substrates and products: UDPgalactose + degalactosylated fetuin -> UDP + fetuin containing beta-1,4-galactose linkages [Homo sapiens, Rattus norvegicus]; UDPgalactose + N-acetylglucosamine -> UDP + N-acetyllactosamine [Homo sapiens, Rattus norvegicus]
Metals and ions: Mn2+ required [Homo sapiens, Rattus norvegicus]; Mn2+ optimal concentration: 12.5 mM [Homo sapiens, Rattus norvegicus]
Localisation: soluble [Homo sapiens, Rattus norvegicus]
Source tissue: amniotic fluid [Homo sapiens]; liver fetal [Rattus norvegicus]; lung fetal [Rattus norvegicus]; placenta [Homo sapiens, Rattus norvegicus]
Temperature optimum: 37 [Homo sapiens]
Storage: -20°C, stable for at least 2 months [Homo sapiens]
Temperature Range [°C]: 25 45 less than 50% of maximal activity above and below [Homo sapiens]
pH Optimum: 6.8 [Homo sapiens, Rattus norvegicus]

Wagner, R.R.; Cynkin, M.A. Glycoprotein metabolism: a UDP-galactose-glycoprotein galactosyltransferase of rat serum (1971), Biochem. Biophys. Res. Commun., 45, 57-62.
Organisms: Rattus norvegicus
Substrates and products: UDPgalactose + ovalbumin -> ?
Metals and ions: Mn2+ (required)
KM: 0.0295 mM for UDPgalactose
Localisation: soluble
Source tissue: serum
pH optimum: 6 (in Tris-maleate buffer)
Storage: -20°C, stable for 3 weeks

Fraser, I.H.; Mookerjea, S. Studies on the purification and properties of UDP-galactose glycoprotein galactosyltransferase from rat liver and serum (1976), Biochem. J., 156, 347-355.
Organisms: Rattus norvegicus
Substrates and products: UDPgalactose + degalactosylated fetuin -> UDP + fetuin containing beta-1,4-galactose linkages; UDPgalactose + glucose -> lactose + UDP (in presence of alpha-lactalbumin); UDPgalactose + N-acetylglucosamine -> UDP + N-acetyllactosamine
Metals and ions: Mn2+ (required); Mn2+ (optimal concentration: 12.5 mM)
Activators (+): alpha-lactalbumin (stimulates transfer of galactose from UDPgalactose to N-acetylgalactosamine)
Inhibitors (-): EDTA
KM: 0.0125 mM for UDPgalactose
Localisation: membrane; soluble
Source tissue: liver; serum
Subunits: x * 43000, SDS-PAGE
Molecular weight: 43000 Da (x * 43000, SDS-PAGE)
pH optimum: 6.8
Stability: more than 50% loss of activity on freezing
Storage: 4°C, more than 50% loss of activity after 1 week

Kitchen, B.J.; Andrews, P. Kinetic studies on the effect of uridine diphosphate galactose and manganous ions on the reaction between lactose synthetase A protein from human milk and p-hydroxymercuribenzoate (1974), Biochem. J., 143, 587-590.
Organisms: Homo sapiens
Inhibitors (-): p-hydroxymercuribenzoate
Localisation: soluble
Source tissue: milk

Ramakrishnan, B.; Shah, P.S.; Qasba, P.K. alpha-Lactalbumin (LA) stimulates milk beta-1,4-galactosyltransferase I (beta4Gal-T1) to transfer glucose from UDP-glucose to N-acetylglucosamine. Crystal structure of beta4Gal-T1*LA complex with UDP-Glc (2001), J. Biol. Chem., 276, 37665-37671.
Organisms: Bos taurus
Substrates and products: enzyme also catalyzes transfer of glucose from UDPglucose to N-acetylglucosamine; UDPgalactose + glucose -> lactose + UDP (in presence of alpha-lactalbumin); UDPgalactose + N-acetylglucosamine -> UDP + N-acetyllactosamine
Activators (+): alpha-lactalbumin (stimulates transfer of glucose from UDPglucose to N-acetylglucosamine); alpha-lactalbumin (stimulates transfer of galactose from UDPgalactose to N-acetylgalactosamine)
kcat: turnover number for UDPglucose in absence of alpha-lactalbumin is 3.48 and 14.8 in presence of alpha-lactalbumin
Source tissue: milk
Crystal structure: crystal structure of enzyme-alpha-lactalbumin complex with UDP-Glc

Nguyen, T.T.M.; Hinton, D.A.; Shur, B.D. Expressing murine beta1,4-galactosyltransferase in HeLa cells produces a cell surface galactosyltransferase-dependent phenotype (1994), J. Biol. Chem., 269, 28000-28009.
Organisms: Mus musculus
Protein: expression of the enzyme in HeLa cells
Cloning: HeLa cells expressing the murine enzyme on their surface spread more rapidly on laminin substrates than do control cells

Nakazawa, K.; Furukawa, K.; Narimatsu, H.; Kobata, A. Kinetic study of human beta-1,4-galactosyltransferase expressed in E. coli (1993), J. Biochem., 113, 747-753.
Organisms: Homo sapiens
Natural substrates and products: UDPgalactose + N-acetylglucosaminyl at the non-reducing ends of protein-bound oligosaccharides -> ? (the enzyme may be involved in the synthesis of poly-N-acetyllactosamine, lacto-N-neotetraose and probably lacto-N-neotetraosylceramide in addition to the formation of the Galbeta1-4GlcNAc group of glycoprotein sugar chains and lactose)
Substrates and products: UDP-alpha-D-galactose + asialo-agalacto-transferrin -> ?; UDPgalactose + agalacto-poly-N-acetyllactosamine -> ?; UDPgalactose + lacto-N-triaosylceramide -> ?; UDPgalactose + lacto-N-triose II -> ?
KM: 0.025 mM for UDPgalactose (recombinant enzyme); 0.064 mM for asialo-agalacto-transferrin (recombinant enzyme); 0.17 mM for agalacto-poly-N-acetyllactosamine; 0.19 mM for lacto-N-triose II; 0.83 mM for lacto-N-triaosylceramide; 2.5 mM for N-acetylglucosamine (recombinant enzyme)
Subunits: x * 38000, SDS-PAGE
Molecular weight: 38000 Da (x * 38000, SDS-PAGE)
Cloning: expression in Escherichia coli
Purification: recombinant enzyme

Gebhardt, S.; Bihler, S.; Schubert-Zsilaveez, M.; Riva, S.; Monti, D.; Falcone, L.; Danieli, B. Biocatalytic generation of molecular diversity: modification of ginsenoside Rb1 by beta-1,4-galactosyltransferase and Candida antarctica lipase (2002), Helv. Chim. Acta, 85, 1943-1959.
Organisms: Bos taurus
Substrates and products: regioselectivity towards specific C(4)glucose OH group in the complex protopanaxadiol glycoside ginsenoside Rb1
Source tissue: colostrum
Application: synthesis (preparation of a series of specific derivatives of the complex protopanaxadiol glycoside ginsenoside Rb1)

Uehara, K.; Muramatsu, T. Molecular cloning and characterization of beta-1,4-galactosyltransferase expressed in mouse testis (1997), Eur. J. Biochem., 244, 706-712.
Organisms: Mus musculus
Natural substrates and products: UDPgalactose + N-acetylglucosaminyl at the non-reducing ends of protein-bound oligosaccharides -> ? (the enzyme is involved in the biosynthesis of a variety of carbohydrate structures in glycoproteins and glycolipids)
Substrates and products: UDPgalactose + asialogalactofetuin -> ?; UDPgalactose + N-acetylglucosamine -> UDP + N-acetyllactosamine
KM: 0.0468 mM for UDPgalactose; 0.0608 mM for asialogalactofetuin; 1.6 mM for N-acetylglucosamine
Source tissue: F9 cell; testis
pH optimum: 5
Cloning: histidine-tagged 46000 Da protein produced in Escherichia coli

Sato, T.; Furukawa, K.; Bakker, H.; Van den Eijnden, D.H.; Van Die, I. Molecular cloning of a human cDNA encoding beta-1,4-galactosyltransferase with 37% identity to mammalian UDP-Gal: GlcNAc beta-1,4-galactosyltransferase (1998), Proc. Natl. Acad. Sci. USA, 95, 472-477.
Organisms: Homo sapiens
Protein: B4GALT5 (O43286)
Substrates and products: UDPgalactose + GlcNAcbeta-S-p-NP -> UDP + Galbeta1-4 GlcNAcbeta-S-p-NP; UDPgalactose + GlcNAcbeta1-6(GlcNAcbeta1-2)Manalpha1-3Manbeta1-O(CH2)8COOCH2-mNP -> UDP + Galbeta1-4 GlcNAcbeta1-6(GlcNAcbeta1-2)Manalpha1-3Manbeta1-O(CH2)8COOCH2-mNP; UDPgalactose + glucose -> lactose + UDP (enzyme has no lactose synthase activity in presence of alpha-lactalbumin); UDPgalactose + N-acetylglucosamine -> UDP + N-acetyllactosamine (7% of the activity with GlcNAcbeta-S-pNP)
Metals and ions: Mn2+ (20 mM, stimulates)
Source tissue: MRK-nu-1 cell
pH optimum: 7
Cloning: enzyme fused to protein A is expressed as a soluble form in COS-7 cells

Hollister, J.R.; Shaper, J.H.; Jarvis, D.L. Stable expression of mammalian beta1,4-galactosyltransferase extends the N-glycosylation pathway in insect cells (1998), Glycobiology, 8, 473-480.
Organisms: Bos taurus
Cloning: expression in Sf9 cells. Sfbeta4GalT cell, unlike the parental Sf9 cells, can terminally beta1,4-galactosylate gp64 during baculovirus infection

Hansske, B.; Thiel, C.; Lubke, T.; Hasilik, M.; Honing, S.; Peters, V.; Heidemann, P.H.; Hoffmann, G.F.; Berger, E.G.; Von Figura, K.; Korner, C. Deficiency of UDP-galactose:N-acetylglucosamine beta-1,4-galactosyltransferase I causes the congenital disorder of glycosylation type IId (2002), J. Clin. Invest., 109, 725-733.
Organisms: Homo sapiens
Natural substrates and products: UDPgalactose + N-acetylglucosaminyl at the non-reducing ends of protein-bound oligosaccharides; comment, then products: main enzyme responsible for the transfer of galactose residues from UDPgalactose into terminal N-acetylglucosamine residues of complex-type oligosaccharides in newly synthesized glycoproteins in the Golgi apparatus. Deficiency of UDP-galactose:N-acetylglucosamine beta-1,4-galactosyltransferase I causes the congenital disorder of glycosylation type IId, a severe neurologic disease characterized by a hydrocephalus, myopathy and blood-clotting defects (not stated)
Substrates and products: UDPgalactose + N-acetylglucosaminyl at the non-reducing ends of protein-bound oligosaccharides main enzyme responsible for the transfer of galactose residues from UDPgalactose into terminal N-acetylglucosamine residues of complex-type oligosaccharides in newly synthesized glycoproteins in the Golgi apparatus. Deficiency of UDP-galactose:N-acetylglucosamine beta-1,4-galactosyltransferase I causes the congenital disorder of glycosylation type IId, a severe neurologic disease characterized by a hydrocephalus, myopathy and blood-clotting defects; products: (not stated)
Cloning: expression of mutant cDNA from a patient with the congenital disorder of glycosylation type IId leads to the synthesis of a truncated, inactive polypeptide, which is localized to the endoplasmic reticulum

Ramakrishnan, B.; Qasba, P.K. Structure-based design of beta 1,4-galactosyltransferase I (beta4Gal-T1) with equally efficient N-acetylgalactosaminyltransferase activity: point mutation broadens beta 4Gal-T1 donor specificity (2002), J. Biol. Chem., 277, 20833-20839.
Organisms: Bos taurus
Substrates and products: UDP-GalNAc + GlcNAc -> ? (transfer of GalNAc is only 1% of galactose transfer in wild type enzyme. Mutant enzyme Y289L exhibits nearly 100% of the galactose transferase activity); UDPgalactose + glucose -> lactose + UDP (in presence of alpha-lactalbumin); UDPgalactose + N-acetylglucosamine -> UDP + N-acetyllactosamine
Metals and ions: Mn2+ (required)
Activators (+): alpha-lactalbumin (stimulates transfer of galactose from UDPgalactose to N-acetylgalactosamine)
Variants: Y289I (mutation enhances GalNAc-transferase activity. Km for GlcNAc is increased compared to the wild type); Y289L (mutation enhances GalNAc-transferase activity. Km for GlcNAc is incereased compared to the wild type); Y289N (mutation enhances GalNAc-transferase activity. Km for GlcNAc is increased compared to the wild type)

Herrmann, G.F.; Elling, L.; Krezdorn, C.H.; Kleene, R.; Berger, E.G.; Wandrey, C. Use of transformed whole yeast cells expressing beta-1,4-galactosyltransferase for the synthesis of N-acetyllactosamine (1995), Bioorg. Med. Chem. Lett., 5, 673-676.
Organisms: Bos taurus, Homo sapiens
Substrates and products: UDPgalactose + N-acetylglucosamine -> UDP + N-acetyllactosamine [Homo sapiens, Bos taurus]
Application: synthesis [Bos taurus]; synthesis (use of transformed whole yeast cells, expressing the human N-acetylglucosamine beta-1,4-galactosyltransferase, in synthesis of N-acetyllactosamine) [Homo sapiens]

Elling, L.; Zervosen, A.; Gallego, R.G.; Nieder, V.; Malissard, M.; Berger, E.G.; Vliegenthart, J.F.G.; Kamerling, J.P. UDP-N-acetyl-alpha-D-glucosamine as acceptor substrate of beta-1,4-galactosyltransferase. Enzymatic synthesis of UDP-N-acetyllactosamine (1999), Glycoconjugate J., 16, 327-336.
Organisms: Homo sapiens, Saccharomyces cerevisiae
Substrates and products: UDPgalactose + N-acetylglucosamine -> UDP + N-acetyllactosamine [Homo sapiens]; UDPgalactose + UDPglucose -> UDP + lactose [Homo sapiens]
Inhibitors (-): alpha-lactalbumin inhibits reaction with UDPgalactose and N-acetylglucosamine [Homo sapiens]
Source tissue: milk [Homo sapiens]
Organism: wild type and recombinant enzyme expressed in [Saccharomyces cerevisiae]

Snow, D.M.; Shaper, J.H.; Shaper, N.L.; Hart, G.W. Determination of beta1,4-galactosyltransferase enzymatic activity by capillary electrophoresis and laser-induced fluorescence detection (1999), Anal. Biochem., 271, 36-42.
Organisms: Bos taurus
Specific activity: determination of beta1,4-galactosyltransferase enzymatic activity by capillary electrophoresis and laser-induced fluorescence detection, high sensitivity of product detection

Gastinel, L.N.; Cambillau, C.; Bourne, Y. Crystal structures of the bovine beta4galactosyltransferase catalytic domain and its complex with uridine diphosphogalactose (1999), EMBO J., 18, 3546-3557.
Organisms: Bos taurus
Localisation: Golgi apparatus; membrane
Crystal structure: crystal structures of the beta4galactosyltransferase catalytic domain and its complex with uridine diphosphogalactose

Kawano, J.I.; Ide, S.; Oinuma, T.; Suganuma, T. Regional distribution of beta1-4 galactosyltransferase in rat epididymis (1997), Acta Histochem. Cytochem., 30, 491-495.
Organisms: Rattus norvegicus
Natural substrates and products: UDPgalactose + N-acetylglucosaminyl at the non-reducing ends of protein-bound oligosaccharides; comment, then products: the soluble enzyme form from the luminal fluid of the epididymis is suggested to play a role on sperm maturation (not stated)
Substrates and products: UDPgalactose + N-acetylglucosaminyl at the non-reducing ends of protein-bound oligosaccharides the soluble enzyme form from the luminal fluid of the epididymis is suggested to play a role on sperm maturation; products: (not stated)
Localisation: membrane; soluble enzyme exists as a soluble and a membrane-bound form
Source tissue: epididymis very high enzyme concentration in Golgi apparatus of epididymal duct epithelium from initial segment to intermediate caput, although much lower amounts of enzyme are in efferent ducts, distal caput, corpus and cauda. Even in the initial segment and caput epididymis, only low levels of soluble enzyme form are detected in the fluid

Boeggeman, E.E.; Balajai, P.V.; Qasba, P.K. Functional domains of bovine beta-1,4-galactosyltransferase (1995), Glycoconjugate J., 12, 865-878.
Organisms: Bos taurus
Substrates and products: UDPgalactose + chitobiose -> ?; UDPgalactose + chitotriose -> ?; UDPgalactose + N-acetylglucosamine -> UDP + N-acetyllactosamine
Variants: C134S (complete loss of activity); C342S (33fold increase in the apparent Km-value for UDPgalactose); N-terminal truncated forms of the enzyme between residues 1-129, do not show any significant difference in the apparent Km-values towards N-acetylglucosamine or linear oligosaccharide acceptors, e.g. for chitobiose and chitotriose, or for the nucleotide donor UDPgalactose. The binding behaviour of N-terminal and C-terminal fragments of the enzyme towards the N-acetylglucosamine-agarose and UDP-agarose columns differ, the former binds preferentially to the N-acetylglucosamine-columns, while the latter binds to UDP-agarose columns via Mn2+
Cloning: expression of wild-type and mutant enzymes in Escherichia coli

Nishida, Y.; Tamakoshi, H.; Kitagawa, Y.; Kobayashi, K.; Thiem, J. A novel bovine beta-1,4-galactosyltransferase reaction to yield beta-D-galactopyranosyl-(1-3)-linked disaccharides from L-sugars (2000), Angew. Chem., 39, 2000-2003.
Organisms: Bos taurus
Substrates and products: enzyme also catalyzes unusual galactosyl transfer to the 3-OH position of L-sugars; UDP-GalNAc + GlcNAc -> ? (at high concentrations of alpha-lactalbumin); UDPgalactose + 3-acetamido-3-deoxy-D-xylose -> ?; UDPgalactose + glucose -> lactose + UDP (in presence of alpha-lactalbumin); UDPgalactose + N-acetamido-3-deoxy-D-glucose -> ?; UDPgalactose + N-acetylglucosamine -> UDP + N-acetyllactosamine
Activators (+): alpha-lactalbumin (stimulates transfer of galactose from UDPgalactose to N-acetylgalactosamine)

Malissard, M.; Borsig, L.; Di Marco, S.; Gruetter, M.G.; Kragl, U.; Wandrey, C.; Berger, E.G. Recombinant soluble beta-1,4-galactosyltransferases expressed in Saccharomyces cerevisiae. Purification, characterization and comparison with human enzyme (1996), Eur. J. Biochem., 239, 340-348.
Organisms: Homo sapiens
Substrates and products: UDPgalactose + glucose -> lactose + UDP (in presence of alpha-lactalbumin); UDPgalactose + N-acetylglucosamine -> UDP + N-acetyllactosamine
Activators (+): alpha-lactalbumin (stimulates transfer of galactose from UDPgalactose to N-acetylgalactosamine)
KM: Km-value for ovalbumin for the N-deglycosylated recombinant enzyme is 6 mg/ml, and 15 mg/ml for th recombinant enzyme; 0.091 mM for UDPgalactose (recombinant enzyme); 0.106 mM for UDPgalactose; 0.143 mM for UDPgalactose (recombinant N-deglycosylated enzyme); 0.2 mM for UDPgalactose (reaction with glucose, wild-type enzyme and N-deglycosylated recombinant enzyme); 0.21 mM for UDPgalactose (reaction with glucose, recombinant enzyme); 1 mM for D-glucose (recombinant enzyme); 1.1 mM for D-glucose (recombinant N-deglycosylated enzyme); 2 mM for D-glucose; 3.3 mM for N-acetylglucosamine; 8.3 mM for N-acetylglucosamine (recombinant N-deglycosylated enzyme); 10 mM for N-acetylglucosamine (recombinant enzyme)
Specific activity: 6.9 µmol/min/mg (N-deglycosylated recombinant enzyme); 8.4 µmol/min/mg (recombinant enzyme)
Source tissue: milk
Post-translational modification: glycoprotein
Subunits: dimer (2 * 55000, SDS-PAGE)
Molecular weight: 55000 Da (2 * 55000, SDS-PAGE); 106000 Da (calculation from light-scattering experiments)
Thermal stability: 40 °C (4 h, 18% loss of activity); 50 °C (1 h, complete loss of activity)
Cloning: enzymatically active soluble N-deglycosylated enzyme form
Purification: recombinant enzyme

Park, J.E.; Lee, K.Y.; Do, S.I.; Lee, S.S. Expression and characterization of beta-1,4-galactosyltransferase from Neisseria meningitidis and Neisseria gonorrhoeae (2002), J. Biochem. Mol. Biol., 35, 330-336.
Organisms: Neisseria gonorrhoeae, Neisseria meningitidis
Protein: ATCC 31151 [Neisseria gonorrhoeae]; ATCC 13102 [Neisseria meningitidis]
Metals and ions: Ca2+ (about 50% of the activity with Mn2+) [Neisseria gonorrhoeae, Neisseria meningitidis]; Fe2+ (no activation) [Neisseria gonorrhoeae]; Fe2+ (partial activation) [Neisseria meningitidis]; Mg2+ (about 50% of the activity with Mn2+) [Neisseria gonorrhoeae, Neisseria meningitidis]; Mn2+ (required) [Neisseria gonorrhoeae, Neisseria meningitidis]; Mn2+ (no activation in presence of Fe2+, Zn2+ and Cu2+) [Neisseria gonorrhoeae, Neisseria meningitidis]
Activators (+): Triton X-100 (0.1-5%, 1.5fold stimulation) [Neisseria gonorrhoeae, Neisseria meningitidis]
Inhibitors (-): Cu2+ (complete inhibition in presence of Mn2+) [Neisseria gonorrhoeae, Neisseria meningitidis]; Zn2+ (complete inhibition in presence of Mn2+) [Neisseria gonorrhoeae, Neisseria meningitidis]
pH optimum: 6.5-7 [Neisseria gonorrhoeae, Neisseria meningitidis]
Cloning: expression under the control of the T7 promoter in Escherichia coli BL21 [Neisseria gonorrhoeae, Neisseria meningitidis]
Purification: recombinant enzyme [Neisseria gonorrhoeae, Neisseria meningitidis]

Boeggeman, E.; Qasba, P.K. Studies on the metal binding sites in the catalytic domain of beta1,4-galactosyltransferase (2002), Glycobiology, 12, 395-407.
Organisms: Bos taurus
Metals and ions: Mn2+ (the catalytic domain of the enzyme has two metal binding sites, each with a distinct affinity. Site I binds Mn2+ with high affinity and does not bind Ca2+. Site II binds a variety of metal ions, including Ca2+. In the primary metal binding site the Mn2+ ion is coordinated to five ligands, two supplied by the phosphates of the sugar nucleotide and the other three by D254, H347 and M344)
Variants: D254E (0.01% of the activity of the wild-type enzyme); D254N (0.01% of the activity of the wild-type enzyme); D320A (when partially activated by Mn2+ binding to the primary site, can be further activated by Co2+ or inhibited by Ca2+, an effect that is the opposite of what is observed with the wild-type enzyme); D320E (when partially activated by Mn2+ binding to the primary site, can be further activated by Co2+ or inhibited by Ca2+, an effect that is the opposite of what is observed with the wild-type enzyme); D320N (when partially activated by Mn2+ binding to the primary site, can be further activated by Co2+ or inhibited by Ca2+, an effect that is the opposite of what is observed with the wild-type enzyme); E317A (when partially activated by Mn2+ binding to the primary site, can be further activated by Co2+ or inhibited by Ca2+, an effect that is the opposite of what is observed with the wild-type enzyme); E317D (when partially activated by Mn2+ binding to the primary site, can be further activated by Co2+ or inhibited by Ca2+, an effect that is the opposite of what is observed with the wild-type enzyme); E317Q (when partially activated by Mn2+ binding to the primary site, can be further activated by Co2+ or inhibited by Ca2+, an effect that is the opposite of what is observed with the wild-type enzyme); H347D (in presence of Mn2+ retains 0.02% of wild-type enzyme activity, in presence of Co2+ retains 0.085% of wild-type enzyme activity); H347E (in presence of Mn2+ retains 0.1% of wild-type enzyme activity, in presence of Co2+ retains 0.4% of wild-type enzyme activity); H347N (in presence of Mn2+ retains 0.07% of wild-type enzyme activity, in presence of Co2+ retains 0.36% of wild-type enzyme activity); H347Q (in presence of Mn2+ retains 0.28% of wild-type enzyme activity, in presence of Co2+ retains 1.21% of wild-type enzyme activity); M344A (in presence of Mn2+ retains 54.5% of wild-type enzyme activity, in presence of Co2+ retains 6.15% of wild-type enzyme activity); M344Q (in presence of Mn2+ retains 15.37% of wild-type enzyme activity, in presence of Co2+ retains 31.08% of wild-type enzyme activity); mutations of Asp318 and Asp319 abolish enzyme activity
Cloning: expression in Escherichia coli

Zhu, X.; Chen, S.; Yin, X.; Shen, A.; Ji, S.; Shen, Z.; Gu, J. Constitutively active PKB/Akt inhibited apoptosis and down-regulated beta1,4-galactosyltransferase 1 in hepatocarcinoma cells (2003), Biochem. Biophys. Res. Commun., 309, 279-285.
Organisms: Homo sapiens
Natural substrates and products: enzyme activity might be involved in apoptotic pathway in hepatocarcinoma cells
Localisation: cell surface; Golgi vesicle
Source tissue: hepatoma cell
Names used: beta1,4-galactosyltransferase 1; beta1,4GT1

Ramakrishnan, B.; Boeggeman, E.; Qasba, P.K. Mutation of arginine 228 to lysine enhances the glucosyltransferase activity of bovine beta-1,4-galactosyltransferase I (2005), Biochemistry, 44, 3202-3210.
Organisms: Bos taurus
Substrates and products: UDP-galactose + N-acetylglucosamine -> UDP + beta-D-galactosyl-1,4-N-acetyl-beta-D-glucosamine; UDP-glucose + N-acetylglucosamine -> UDP + beta-D-glucosyl-1,4-N-acetyl-beta-D-glucosamine (reaction with 0.3% efficiency. R228K mutation results in a 15-fold higher glucosyltransferase activity, which is further enhanced by alpha-lactalbumin to nearly 25% of the galactosyltransferase activity of the wild type)
KM: 0.0007 mM for N-acetylglucosamine (cosubstrate: UDP-galactose, in presence of alpha-lactalbumin, mutant enzyme R228K); 0.0013 mM for N-acetylglucosamine (cosubstrate: UDP-glucose, in presence of alpha-lactalbumin, mutant enzyme R228K); 0.0025 mM for N-acetylglucosamine (cosubstrate: UDP-glucose, in presence of alpha-lactalbumin, wild-type enzyme); 0.009 mM for N-acetylglucosamine (cosubstrate: UDP-glucose, without alpha-lactalbumin, mutant enzyme R228K); 0.0105 mM for UDP-galactose (cosubstrate: N-acetylglucosamine, in presence of alpha-lactalbumin, mutant enzyme R228K); 0.011 mM for N-acetylglucosamine (cosubstrate: UDP-galactose, without alpha-lactalbumin, mutant enzyme R228K); 0.011 mM for N-acetylglucosamine (cosubstrate: UDP-galactose, without alpha-lactalbumin, wild-type enzyme); 0.031 mM for UDP-glucose (cosubstrate: N-acetylglucosamine, in presence of alpha-lactalbumin, wild-type enzyme); 0.044 mM for UDP-glucose (cosubstrate: N-acetylglucosamine, in presence of alpha-lactalbumin, mutant enzyme R228K); 0.074 mM for N-acetylglucosamine (cosubstrate: UDP-glucose, without alpha-lactalbumin, wild-type enzyme); 0.087 mM for UDP-galactose (cosubstrate: N-acetylglucosamine, without alpha-lactalbumin, mutant enzyme R228K); 0.091 mM for UDP-glucose (cosubstrate: N-acetylglucosamine, without alpha-lactalbumin, mutant enzyme R228K); 0.093 mM for UDP-galactose (cosubstrate: N-acetylglucosamine, without alpha-lactalbumin, wild-type enzyme); 0.148 mM for UDP-glucose (cosubstrate: N-acetylglucosamine, without alpha-lactalbumin, wild-type enzyme)
kcat: 0.06 s-1 for UDP-glucose (cosubstrate: N-acetylglucosamine, without alpha-lactalbumin, wild-type enzyme); 0.06 s-1 for N-acetylglucosamine (cosubstrate: UDP-glucose, without alpha-lactalbumin, wild-type enzyme); 0.17 s-1 for UDP-glucose (cosubstrate: N-acetylglucosamine, without alpha-lactalbumin, mutant enzyme R228K); 0.17 s-1 for N-acetylglucosamine (cosubstrate: UDP-glucose, without alpha-lactalbumin, mutant enzyme R228K); 0.25 s-1 for UDP-glucose (cosubstrate: N-acetylglucosamine, in presence of alpha-lactalbumin, wild-type enzyme); 0.25 s-1 for N-acetylglucosamine (cosubstrate: UDP-glucose, in presence of alpha-lactalbumin, wild-type enzyme); 0.33 s-1 for UDP-galactose (cosubstrate: N-acetylglucosamine, in presence of alpha-lactalbumin, mutant enzyme R228K); 0.33 s-1 for N-acetylglucosamine (cosubstrate: UDP-galactose, in presence of alpha-lactalbumin, mutant enzyme R228K); 0.52 s-1 for UDP-galactose (cosubstrate: N-acetylglucosamine, without alpha-lactalbumin, mutant enzyme R228K); 0.52 s-1 for N-acetylglucosamine (cosubstrate: UDP-galactose, without alpha-lactalbumin, mutant enzyme R228K); 0.96 s-1 for UDP-glucose (cosubstrate: N-acetylglucosamine, in presence of alpha-lactalbumin, mutant enzyme R228K); 0.96 s-1 for N-acetylglucosamine (cosubstrate: UDP-glucose, in presence of alpha-lactalbumin, mutant enzyme R228K); 14 s-1 for UDP-galactose (cosubstrate: N-acetylglucosamine, without alpha-lactalbumin, wild-type enzyme); 14 s-1 for N-acetylglucosamine (cosubstrate: UDP-galactose, without alpha-lactalbumin, wild-type enzyme)
Variants: R228K (mutant enzyme shows 16% of the wild-type galactosyltransferase activity, mutation results in a 15fold higher glucosyltransferase activity, which is further enhanced by alpha-lactalbumin to nearly 25% of the galactosyltransferase activity of the wild type. The main effect of the mutation is on the kcat of glucosyltransferase, which increases 3-4fold, both in the absence and in the presence of alpha-lactalbumin simultaneously, the kcat for the galactosyltransferase reaction is reduced 30fold)
Crystal structure: catalytic domain of R228K-Gal-T1 and mouse recombinant alpha-lactalbumin are cocrystallized in the presence of UDP-galactose and MnCl2. Crystals are grown at room temperature by the hanging drop method. Crystal structure of R228K-Gal-T1 complexed with alpha-lactalbumin, UDP-galactose, and Mn2+, determined at 1.9 Å resolution shows that the Asp318 side chain exhibits a minor alternate conformation, compared to that in the wild type
Names used: (alpha4Gal-T1); alpha-1,4-galactosyltransferase I